Regulon: Rho regulon
Species: Bacillus subtilis 168
Database: DBTBS 4.1
Description: Involved in termination of transcription.
Regulator gene: transcriptional terminator Rho
Positions: relative to the transcription start

Repressed targets (9):
Operon trpEDCFBA-hisC-tyrA-aroE
  - trpE, anthranilate synthase: SigA promoter, Yakhnin H, et al. (2001): DB RG HB
  - trpD, anthranilate phosphoribosyltransferase
  - trpC, pseudo
  - trpF, phosphoribosylanthranilate isomerase
  - trpB, tryptophan synthase (beta subunit)
  - trpA, tryptophan synthase (alpha subunit)
  - hisC, histidinol-phosphate aminotransferase; tyrosine/phenylalanine aminotransferase (promiscuous)
  - tyrA, prephenate dehydrogenase
  - aroE, shikimate 5-dehydrogenase
